N-(Hydroxymethyl)urea <=> Urea + Formaldehyde
KEGG reaction R13630

Equation
N-(Hydroxymethyl)urea <=> Urea + Formaldehyde

Enzymes
3.5.3.22 proclavaminate amidinohydrolase (EC 3.5.1.141)

Comment
the last step of four-step reaction (see R13629, R05170+R05171+R05172+R13630)
spontaneous
